SEED subsystem: Glycogen metabolism

Glycogen is a storage polysaccharide in the majority of animal, fungal, bacterial, and archaebacterial species. Eukaryotes make glycogen from UDP-glucose, whereas most bacteria synthesize their storage polysaccharide from ADP-glucose. These constitute two very different pathways with distinct regulatory mechanisms and rate controlling steps. Only the latter pathway is considered in this Subsystem (Preiss, 1984).

In free-living bacteria and in mildly parasitic pathogenic bacteria, the presence of glycogen is associated with a minimum of one Glucose-1-phosphate adenylyltransferase (GAT), one glycogen synthase (GS), one glycogen phosphorylase (GP), one branching enzyme (GBr), and one debranching enzyme (GdBr), often organized in one or two operons (Ball, Morell, 2003). Aside from this core pathway of glycogen metabolism, enzymes of malto-oligosaccharide utilization are considered relevant to glycogen metabolism (they are encoded in Subsystem: Maltose_and_Maltodextrin_Utilization). Indeed, malto-oligosaccharides are bound to be produced through the action of debranching enzyme during glycogen catabolism. These malto-oligosaccharides can be processed through a combination of alpha-1,4 glucanotransferases, maltodextrin-phosphorylases, and glucosidases. In addition to this, some bacteria contain a cytosolic alpha-amylase whose function in glycogen metabolism remains unclear (Raha et al., 1992). These “accessory functions" of glycogen metabolism are not included in this Subsystem.